Pathway figure: Dayuan Yin alleviates symptoms of HCoV-229E-induced pneumonia and modulates the Ras/Raf1/MEK/ERK pathway
Paper: Dayuan Yin alleviates symptoms of HCoV-229E-induced pneumonia and modulates the Ras/Raf1/MEK/ERK pathway. Rui Li, et al. Nat Prod Bioprospect. 2024 Dec;14(1). PMC11534925, F7
Text mining of the figure suggests these Homo sapiens genes: MTG1, KRAS, HRAS, NRAS, RAF1, RNASE3, MAS1, PMPCB, MAP2K2, MAP2K1, MAPK3, MAPK1

Caption: Mechanism diagram of Dayuan Yin's regulation of the Ras/Raf/MEK/ERK signaling pathway
